Reaction: desmosterol [side 1] = desmosterol [side 2]
Mass and charge balanced. Transport between compartments.

The same reaction in each source database:
- BiGG: Desmosterol; 3beta-cholesta-5,24-dien-3-ol [extracellular] = Desmosterol; 3beta-cholesta-5,24-dien-3-ol [cytosol]
- BiGG: Desmosterol; 3beta-cholesta-5,24-dien-3-ol [cytosol] = Desmosterol; 3beta-cholesta-5,24-dien-3-ol [endoplasmic reticulum]
- BiGG: Desmosterol; 3beta-cholesta-5,24-dien-3-ol [model boundary] = Desmosterol; 3beta-cholesta-5,24-dien-3-ol [extracellular]
- ModelSEED: Desmosterol [inside] = Desmosterol [outside]
- VMH: desmosterol [cytosol] => desmosterol [extracellular]
- VMH: desmosterol [endoplasmic reticulum] => desmosterol [cytosol]

Names: Transport of Desmosterol, Extracellular Space, within Lipoproteins; Transport of Desmosterol, Endoplasmatic Reticulum, within Lipoproteins; Exchange of Desmosterol; TR_met195_c_v

Source identifiers: BiGG DSMSTEROLte, BiGG DSMSTEROLtr, BiGG EX_dsmsterol_e, ModelSEED rxn33561, VMH DSMSTEROLte, VMH DSMSTEROLtr
MetaNetX MNXR180338
